Organism: Homo sapiens

Ligands in cell-cell communication lists:
1. HHLA2 (HERV-H LTR-associating protein 2): listed by ConnectomeDB2025, ICELLNET v2, NicheNet v2; Checkpoint: B7; PMID 33536266, 33229411
2. HLA-C (HLA class I histocompatibility antigen, C alpha chain): listed by CellChatDB (via LIANA), CellChatDB v2, LIANA consensus; MHC-I signalling; cell-cell contact; PMID 28484462
3. IL18BP (Interleukin-18-binding protein): listed by Cellinker (via LIANA), NicheNet v2
4. TAFA2 (Chemokine-like protein TAFA-2): listed by ConnectomeDB2025, ICELLNET v2; Checkpoint: KIR; PMID 36178190
5. EDA2R (Tumor necrosis factor receptor superfamily member 27): listed by Cellinker (via LIANA)

Receptor: KIR3DL3
Protein name: Killer cell immunoglobulin-like receptor 3DL3